MNXR185694: reaction in the MetaNetX namespace

Reaction: Isozeaxanthin + 2 Oxidized-ferredoxins + H2O = 4-hydroxy-all-trans-beta-carotene + 2 H(+) + 2 Reduced-ferredoxins + O2
Mass and charge balanced.

The same reaction in each source database:
- ModelSEED rxn44383: O2 + 2 H+ + 2 Reduced-ferredoxins + 4-hydroxy-beta,beta-carotene = H2O + 4,4'-dihydro-beta,beta-carotene + 2 Oxidized-ferredoxins
